SynGO synapse annotation of Cdc42
Organism: Mus musculus
Type: Gene Ontology causal activity model
Rationale: Fig.7: "DOCK10 regulates spine formation via Cdc42-N-WASP and -PAK3 pathways" - "As shown previously, expression of N-WASPΔWA, a construct encoding N-WASP deleted of its C-terminal WA domain and thus unable to bind the Arp2/3 complex and G-actin (Supplemental Figure S4; Wegner et al., 2008 blue right-pointing triangle), or expression of this domain alone (N-WASP WA) affected the number of spines in cultured hippocampal neurons (Figure 7C). Expression of a kinase-dead form of PAK3 (PAK3 KD; Supplemental Figure S4) also affected spine number (Figure 7C). Strikingly, coexpression of DOCK10 with either N-WASPΔWA or N-WASP WA or PAK3 KD impaired DOCK10's effect on spine formation (Figure 7C).". Experimental description: - "Male and female Pcp2-GFP or wild-type C57BL/6 mice (Jackson Laboratories, Bar Harbor, ME) and Swiss mice (Janvier Labs, St. Berthevin, France) used for organotypic cultures and for primary cultures of hippocampal neurons were housed at the animal house facility of the Institut de Génétique Moléculaire de Montpellier (Montpellier, France) or of the Integrati..."

Annotated activities:
1. activity of Cdc42 [PMID 25851601]
   part of: regulation of postsynapse organization (occurs in glutamatergic synapse (part of hippocampal formation)) [PMID 25851601]

Gene products: Cdc42